# CMP-N-acetylneuraminate + GT1b <=> CMP + GQ1
KEGG reaction R05114

Equation:
CMP-N-acetylneuraminate + GT1b <=> CMP + GQ1

Compounds:
CMP (C00055, C9H14N3O8P)
CMP-N-acetylneuraminate (C00128, C20H31N4O16P)
GQ1 (C06139, C89H147N6O55R)
GT1b (C06140, C78H130N5O47R)

Substrate-product pairs:
CMP / CMP-N-acetylneuraminate (RC00009)
GQ1 / GT1b (RC00265)

Enzymes:
(EC 2.4.99.-)

Comment:
Same as: R05950
